Statin pathway
Organism: Pan troglodytes. WikiPathways WP921.
This pathway was inferred from Homo sapiens pathway WP430(r29996)] with a 78% conversion rate.
Classified as: statin drug pathway

What are statins? See Wikipedia at: http://en.wikipedia.org/wiki/Statin

More about this pathway and statins: https://www.pharmgkb.org/do/serve?objId=PA2031&objCls=Pathway

Interactions (the order is not curated; it follows the arrows of the diagram):
1. Statin -| HMGCR
2. Fatty acid -> Triglyceride + Phospholipid
3. Fatty acid -> Cholesterol ester
4. Cholesterol ester -> (APOC2, APOC3, APOC1, APOE)
5. Acetyl-CoA is linked to Cell Membrane
6. Acetyl-CoA is linked to Liver cell
7. Acetyl-CoA -> Cholesterol (catalysed by HMGCR)
8. Cholesterol -> Cholic Acid
9. Cholesterol -> Cholesterol ester
10. LDL is linked to LDLR
11. LDL is linked to SCARB1
12. LDL -> IDL
13. LDLR -> HMGCR
14. SCARB1 -> HMGCR
15. IDL -> Cholesterol
16. VLDL -> IDL
17. VLDL <-> HDL
18. HDL <-> IDL
19. APOA4 -> HDL (promoted by APOA1)
20. Cholesterol -> HDL

Also drawn, without a connecting line: CYP7A1; DGAT1; SOAT1; TRNP; LRP1; LIPC; LPL; CETP; PLTP; LCAT; ABCA1

Genes and proteins (19): ABCA1, APOA1, APOA4, APOC2, APOC3, APOC1, CYP7A1, SCARB1, PLTP, LCAT, LDLR, DGAT1, LPL, LIPC, SOAT1, APOE, LRP1, CETP, HMGCR

Metabolites: Cholesterol, Phospholipid, VLDL, Cholesterol ester, Statin, Acetyl-CoA, IDL, HDL, Fatty acid, Cholic Acid, LDL, Triglyceride

Diagram labels: Legend; Plasma; Tissues
References:
- Chen H et al. (2000) Direct effects of statins on cells primarily involved in atherosclerosis. Hypertens Res. PMID 10770267